N-(2-carboxyethyl)pyrrole
organism not stated, Comparative Toxicogenomics Database, MeSH C524503

Effects on cell and tissue processes:
- N-(2-carboxyethyl)pyrrole results in increased peptidyl-lysine modification (PMID 27618287)
- [N-(2-carboxyethyl)pyrrole results in increased peptidyl-lysine modification] results in increased abundance of [glycyllysine analog binds to N-(2-carboxyethyl)pyrrole] (PMID 27618287)
